Organism: Homo sapiens

Regulation collected from pathway and interaction resources:
AR (Androgen receptor) regulates transcription of [this gene product] [HTRIdb; PMID 20610535]

Intercellular roles and location: extracellular, intracellular, ligand, plasma membrane, secreted, transmembrane

Target: ALKAL2
Identifier: Q6UX46
Protein name: ALK and LTK ligand 2